EC 5.1.1.7: diaminopimelate epimerase (BRENDA) (part 1 of 2)
Reaction: LL-2,6-Diaminoheptanedioate = meso-diaminoheptanedioate
Class: Isomerases > Racemases and epimerases > Acting on amino acids and derivatives
Synonyms: DAP, DAP epimerase, DAP-epimerase, DapF, diaminopimelate epimerase, Diaminopimelic acid epimerase, Diaminopimelic epimerase, Epimerase, diaminopimelate, LL-Diaminopimelate epimerase, MtDapF, YddE
BRENDA pathways: lysine metabolism
KEGG pathways: Biosynthesis of secondary metabolites; Lysine biosynthesis; Microbial metabolism in diverse environments
MetaCyc pathways: L-lysine biosynthesis I; L-lysine biosynthesis II; L-lysine biosynthesis VI

Protein in Escherichia coli: studied in [Adams 1972, Wiseman 1984, Richaud 1987, Baumann 1988, Lam 1988, Gerhart 1990, Gelb 1990, Abbott 1994, Song 1994, Schrumpf 1991, Scapin 1998, Caplan 2000, Grassick 2004, Hor 2009]; gene dapF [Hor 2013]
Natural substrates and products in Escherichia coli: LL-2,6-diaminoheptanedioate -> meso-diaminopimelate (stereo-inversion) [Hor 2009]; LL-2,6-Diaminoheptanedioate <=> meso-Diaminoheptanedioate [Hor 2013]
Substrates and products in Escherichia coli: LL-2,6-Diaminoheptanedioate -> meso-Diaminoheptanedioate [Adams 1972, Wiseman 1984, Richaud 1987, Baumann 1988, Lam 1988, Gerhart 1990, Gelb 1990, Abbott 1994, Song 1994, Schrumpf 1991]
Cofactors in Escherichia coli: the enzyme is independent of pyridoxal 5'-phosphate [Hor 2013]
Activators (+) in Escherichia coli: no pyridoxal phosphate requirement [Adams 1972, Wiseman 1984]; one, but not both, of the proton acceptor sites is a thiol [Wiseman 1984]; thiol compound (required for activity) [Scapin 1998]
Inhibitors (-) in Escherichia coli: hydroxylamine (no inhibition) [Adams 1972, Wiseman 1984]; isoniazid [Adams 1972]; Mercurials [Adams 1972]; Semicarbazide [Adams 1972]; iodoacetamide (half-life for inactivation with 0.25 mM iodoacetamide is 9.6 min) [Wiseman 1984]; 3-Chlorodiaminopimelate (the inhibitor is converted to a tight-binding transition state analog at the active site of this enzyme) [Baumann 1988]; Lanthionine isomers [Lam 1988]; Lanthionine sulfone [Lam 1988]; Lanthionine sulfoxide [Lam 1988]; N-Aminodiaminopimelate [Lam 1988]; N-Hydroxydiaminopimelate [Lam 1988]; 2-(4-amino-4-carboxybutyl)aziridine-2-carboxylic acid (irreversible) [Gerhart 1990, Scapin 1998]; 3-fluoro analogs of diaminopimelate (potent competitive inhibitors) [Gelb 1990]; none of the following compounds shows significant inhibition: (2S)-2-amino-3-(4-carboxyimidazol-1-yl)propanoic acid, (2S,5'R)-2-amino-3-(3-carboxy-2-isoxazolin-5-yl)propanoic acid and its 5'S diastereomer, 2-isoxazoline-3-carboxylic acid, and 2-isoxazoline-3,5-dicarboxylic acid [Abbott 1994]; Phosphonate analogs of diaminopimelate [Song 1994]; iodoacetamide [Scapin 1998]; 4-Oxo-1,2,3,4-tetrahydro-pyridine-2,6-dicarboxylic acid (very poor inhibitor) [Caplan 2000]; dilithium (2Z,6S)-2,6-diamino-4-oxohept-2-enedioate (competitive, IC50: 0.5 mM) [Caplan 2000]
IC50 in Escherichia coli: 0.5 mM for dilithium (2Z,6S)-2,6-diamino-4-oxohept-2-enedioate (competitive, IC50: 0.5 mM) [Caplan 2000]
KM in Escherichia coli: 0.16 mM for LL-diaminoheptanedioate [Wiseman 1984, Scapin 1998]; 0.36 mM for meso-diaminoheptanedioate [Wiseman 1984]; 0.36 mM for meso-diaminoheptanedioate (LL-diaminoheptanedioate) [Baumann 1988]
kcat in Escherichia coli: 67 s-1 for meso-diaminoheptanedioate [Wiseman 1984, Scapin 1998]; 84 s-1 for LL-diaminoheptanedioate [Wiseman 1984, Scapin 1998]
Specific activity in Escherichia coli: 0.205 µmol/min/mg (crude extract after expression) [Hor 2009]; 0.574 µmol/min/mg (after immobilized metal-affinity chromatography) [Hor 2009]; 1.18 µmol/min/mg (after gel filtration) [Hor 2009]
Function in Escherichia coli: physiological function (enzyme is a member of the PLP-independent amino-acid racemases, it catalyzes the penultimate step of lysine biosynthesis in bacteria and plants) [Hor 2009]; evolution (the enzyme is a member of the pyridoxal 5'-phosphate-independent racemase family of enzymes) [Hor 2013]; metabolism (meso-diaminopimelate is a biosynthetic precursor of L-lysine in bacteria) [Hor 2013]; dimerization of bacterial diaminopimelate epimerase is essential for catalysis, the enzyme exists in an open, active conformation. The active site of the enzyme resides in a cleft between the two domains with each domain contributing one of the cysteine residues important for catalysis [Hor 2013]; physiological function (diaminopimelate epimerase is involved in the biosynthesis of meso-DAP and lysine, which are important precursors for the synthesis of peptidoglycan, housekeeping proteins, and virulence factors in bacteria) [Hor 2013]
Variants in Escherichia coli: Y268A (site-directed mutagenesis, the monomeric mutant is catalytically inactive) [Hor 2013]
Subunits in Escherichia coli: monomer (1 * 34000, SDS-PAGE) [Wiseman 1984, Scapin 1998]; dimer (2 * 31031, recombinant enzyme, mass spectrometry) [Hor 2013]; DAP epimerase from Escherichia coli exists as a functional dimer in solution and the crystal state, dimerization of bacterial diaminopimelate epimerase is essential for catalysis. Molecular dynamics simulations indicate that the DAP epimerase monomer is inherently more flexible than the dimer, suggesting that dimerization optimizes protein dynamics to support function. The dimer-monomer dissociation constant is 22 nM. The dimerization interfaceof the epimerase occurs between the N-terminal domains of the two monomers [Hor 2013]
Molecular weight in Escherichia coli: 34000 Da (1 * 34000, SDS-PAGE) [Wiseman 1984, Scapin 1998]; 45400 Da (gel filtration) [Wiseman 1984]; 31030 Da (predicted, confirmed by SDS-PAGE) [Hor 2009]; 31031 Da (2 * 31031, recombinant enzyme, mass spectrometry) [Hor 2013]; 61300 Da (recombinant enzyme, analytical ultracentrifugation) [Hor 2013]
pH stability in Escherichia coli: 6 (irreversible loss of activity at pH 6 and below. Partially reactivated by thiols) [Wiseman 1984]; 8 (rapid loss of activity when stored in absence of dithiothreitol) [Scapin 1998]
Stability in Escherichia coli: air oxidation, in absence of reducing thiols, is slower at pH 7 than at pH 8 [Wiseman 1984]; denatured on freezing [Wiseman 1984]
Storage in Escherichia coli: 0-4°C, best storage temperature [Wiseman 1984]
Crystal structure in Escherichia coli: sitting drop vapour diffusion method, 2.5 A resolution [Grassick 2004]; by using the sitting-drop vapour-diffusion method with droplets consisting of 150 nl protein solution and 150 nl reservoir solution, conditions that yield crystals are replicated using the hanging-drop vapourdiffusion method with drops containing 0.002 ml protein solution and 0.002 ml precipitant solution, crystals are obtained in space group P41212 and diffract to 2.0 A resolution, with unit-cell parameters a = b = 89.4, c = 179.6 A [Hor 2009]; wild-type and Y268A mutant enzymes, hanging drop vapor diffusion method, 0.002 ml of 8.0 mg/ml protein in 20 mM Tris, 5 mM DTT, and 5 mM tris(2-carboxyethyl)phosphine, pH 7.8, are mixed with 0.002 ml of precipitant solution containing 0.2 M sodium iodide, 18% w/v PEG 3350, 0.1 M Bis-Tris propane, pH 6.5, 5 mM diaminoheptanedioate, 20°C, cryoprotectant is glycerol 20% v/v, X-ray diffraction structure determination and analysis at 2.0-2.05 A resolution [Hor 2013]
Cloning in Escherichia coli: expressed in Escherichia coli BL21 (DE3) [Hor 2009]
Purification in Escherichia coli: by immobilized nickel metal-affinity chromatography using 5 ml HisTrap HP columns and by gel filtration as His-tagged enzyme [Hor 2009]
Application in Escherichia coli: drug development (DAP epimerase is an attractive target for rational antibiotic design) [Hor 2009]; drug development (the enzyme is a promising antimicrobial target) [Hor 2013]
Names used in Escherichia coli: DAP epimerase [Caplan 2000, Hor 2009, Hor 2013]; YddE [Grassick 2004]; diaminopimelate epimerase [Hor 2009]

Protein in Haemophilus influenzae: studied in [Koo 2000, Lloyd 2004, Brunetti 2008]; dapF (P44859) [Pillai 2007, Pillai 2006, Stenta 2009]
Reaction and mechanism in Haemophilus influenzae: LL-2,6-diaminoheptanedioate = meso-diaminoheptanedioate (molecular dynamics simulations show that the configuration of the distal carbon C6 of L,L-DAP is critical for complex formation since both amino and carboxylate groups are involved in Hbonding interactions with the active site residues. Furthermore, the interactions occurring between the functional groups bonded to the C2 and some residues of the binding cavity immobilize the ligand in a position appropriate for the epimerization reaction, i.e., exactly in the middle of the two catalytic residues Cys73 and Cys217 as confirmed by DFT (density-functional theory) quantum mechanical computation of the Michaelis complex) [Brunetti 2008]
Natural substrates and products in Haemophilus influenzae: LL-2,6-diaminoheptanedioate <=> meso-diaminopimelate (stereo-conversion, the product complex (Enzyme/meso-diaminopimelate) is less stable than the reactant complex (Enzyme/LL-diaminopimelate)) [Stenta 2009]
Substrates and products in Haemophilus influenzae: (2S,6S)-2,6-diaminoheptanedioate -> meso-diaminoheptanedioate [Koo 2000]; DL-3-fluoro-2,6-diaminopimelic acid -> tetrahydrodipicolinic acid + HF (rapid elimination, enamine product is formed which spontaneously cyclizes to tetrahydrodipicolinic acid) [Koo 2000]; LL-3-fluoro-2,6-diaminopimelic acid -> tetrahydrodipicolinic acid + HF (slow elimination of HF) [Koo 2000]; LL-2,6-Diaminoheptanedioate -> meso-Diaminoheptanedioate [Pillai 2007, Brunetti 2008]; LL-oxa-diaminopimelic acid -> meso-oxa-diaminopimelic acid [Pillai 2006]
Inhibitors (-) in Haemophilus influenzae: (2-(4-amino-4-carboxybutyl) aziridine-2-carboxylic acid) (AziDAP) [Pillai 2007]; DL-aziridino analogues of diaminoheptanedioate (DL-aziridino diaminopimelic acid, irreversible inhibitor) [Pillai 2006]; LL-aziridino analogues of diaminoheptanedioate (LL-aziridino diaminopimelic acid, irreversible inhibitor) [Pillai 2006]; DL-aziridino-diaminopimelate (product-like inhibitor, inhibitor mimics the natural substrate, the methylene carbon of the aziridine ring of the 2 diastereomeric inhibitors is covalently bonded to the sulfur atom of Cys73 or Cys217 after the nucleophilic attack of the sulfur on the aziridine ring that irreversibly inhibits the enzyme) [Stenta 2009]; LL-aziridino-diaminopimelate (reactant-like inhibitor, inhibitor mimics the natural substrate, the methylene carbon of the aziridine ring of the 2 diastereomeric inhibitors is covalently bonded to the sulfur atom of Cys73 or Cys217 after the nucleophilic attack of the sulfur on the aziridine ring that irreversibly inhibits the enzyme) [Stenta 2009]
kcat in Haemophilus influenzae: 128 s-1 for LL-2,6-Diaminoheptanedioate (forward reaction) [Stenta 2009]
Function in Haemophilus influenzae: physiological function (enzyme belongs to the group of isomerases which are capable of inverting the absolute configuration of a carbon atom in substrates containing one (racemases) or more stereocenters) [Stenta 2009]
Variants in Haemophilus influenzae: C217A (mutant enzyme is inactive as epimerase, catalyzes elimination of HF via abstraction of the C-2 hydrogen from L,L-3-fluoro-2,6-diaminopimelate, incapable of catalyzing HF elimination from D,L-3-fluoro-2,6-diaminopimelate) [Koo 2000]; C217S (catalyzes epimerization of L,L-diaminopimelate at 2% of the activity of the wild-type enzyme,catalyzes HF elimination from L,L-3-fluoro-2,6-diaminopimelate and D,L-3-fluoro-2,6-diaminopimelate) [Koo 2000]; C73A (mutant enzyme is inactive as epimerase, catalyzes elimination of HF via abstraction of the C-2 hydrogen. Mutant enzyme is able to rapidly catalyze elimination of the D,L-3-fluoro-2,6-diaminopimelate and is unable to catalyze elimination with the L,L-3-fluoro-2,6-diaminopimelate) [Koo 2000]; C73S (epimerization of L,L-diaminopimelate at 3% of the activity of the wild-type enzyme, catalyzes HF elimination from L,L-3-fluoro-2,6-diaminopimelate and D,L-3-fluoro-2,6-diaminopimelate) [Koo 2000]; C73S/C217S (mutant enzyme is inactive as epimerase, slow elimination of HF from D,L-3-fluoro-2,6-diaminopimelate and L,L-3-fluoro-2,6-diaminopimelate) [Koo 2000]; C73S/C217S (in order to prevent C73 and C217 of DAP epimerase from oxidation to a disulfide prior to crystallization, DAP epimerase mutants C73S and C217S from Haemophilus influenzae are generated by site-directed mutagenesis) [Pillai 2007]
Crystal structure in Haemophilus influenzae: hanging-drop vapour-diffusion method, space group C222(1), unit cell parameters a = 98.64 A, b = 113.87 A, c = 64.48 A, 1.75 A resolution [Lloyd 2004]; comparisons of the mutant structures with the structures of the AziDAP inhibitor-bound form reveal that the enzyme adopts an open conformation in the absence of substrates or inhibitors with the two active site cysteines existing as a thiolthiolate pair. Substrate binding to the C-terminal domain triggers the closure of the N-terminal domain coupled with tight encapsulation of the ligand, stabilization of the conformation of an active site loop containing Cys73 and expulsion of water molecules with concomitant desolvation of the thiolate base [Pillai 2007]; crystallization of C73S and C217S mutant diaminopimelate epimerase enzymes of Haemophilus influenzae are obtained by the hanging-drop vapor diffusion method and submitted to X-ray structure analysis [Pillai 2007]; co-crystals of the inhibitors LL- and DL-aziridino diaminopimelic acid with diaminopimelate epimerase from Haemophilus influenzae are grown at room temperature by the hanging-drop vapor-diffusion method. Crystals of both complexes are obtained in 2.8 M sodium acetate /0.1 M Hepes (pH 7.0) at a protein concentration of approx. 10 mg/ml in 25 mM Hepes, 5 mM DTT (pH 8.0) [Pillai 2006]; crystal structures of diaminopimelate epimerase from Haemophilus influenzae with two different isomers of the irreversible inhibitor and substrate mimic aziridino diaminopimelic acid at 1.35- and 1.70-A resolution are analysed. These structures permit a detailed description of this pyridoxal 5-phosphate-independent amino acid racemase active site and delineate the electrostatic interactions that control the exquisite substrate selectivity of DAP epimerase. Moreover, the active site shows how deprotonation of the substratesnonacidic hydrogen at the alpha-carbon by a seemingly weakly basic cysteine residue is facilitated by interactions with two buried alpha-helices [Pillai 2006]
Cloning in Haemophilus influenzae: expression in Escherichia coli BL21(DE3) [Lloyd 2004]; DAP epimerase mutants C73S and C217S from Haemophilus influenzae are cloned and purified [Pillai 2007]
Application in Haemophilus influenzae: drug development (diaminopimelate epimerase catalyzes the stereoinversion of LL-diaminopimelate to meso-diaminopimelate, a precursor of L-lysine and an essential component of the bacterial peptidoglycan. This function is vital to bacteria and the enzyme therefore represents an attractive target for the design of novel anti-bacterials) [Pillai 2007]; drug development (bacterial racemase, including glutamate racemase and DAP epimerase, are potential targets for the development of new agents effective against organisms resistant to conventional antibiotics) [Pillai 2006]; drug development (enzyme represents a promising target for rational drug design aimed to develop new selective antibacterial therapeutic agents) [Stenta 2009]
Names used in Haemophilus influenzae: DapF [Lloyd 2004]; Diaminopimelic acid epimerase [Lloyd 2004]; DAP [Pillai 2007]; diaminopimelate epimerase [Pillai 2007, Brunetti 2008, Pillai 2006, Stenta 2009]; DAP-epimerase [Brunetti 2008]; DAP epimerase [Pillai 2006]

Protein in Mycobacterium tuberculosis: H37Rv [Usha 2006]; dapF (P9WP19) [Usha 2008, Usha 2009]
Natural substrates and products in Mycobacterium tuberculosis: LL-2,6-diaminoheptanedioate -> meso-diaminopimelate (stereo-inversion; product: the meso-isomer of diaminopimelic acid, a precursor of L-lysine, is a key component of the pentapeptide linker in bacterial peptidoglycan) [Usha 2009]
Substrates and products in Mycobacterium tuberculosis: LL-2,6-Diaminoheptanedioate -> meso-Diaminoheptanedioate [Usha 2006]; meso-diaminoheptanedioate <=> LL-2,6-diaminoheptanedioate [Usha 2008]
Inhibitors (-) in Mycobacterium tuberculosis: 1,2-benzisothiazolidine 3-one (30 nM, complete inhibition) [Usha 2008]; 2-nitro-5-thiocyanatobenzoate (30 nM, complete inhibition) [Usha 2008]; 5,5'-dithiobis(2-nitrobenzoic acid) (30 nM, complete inhibition) [Usha 2008]
KM in Mycobacterium tuberculosis: 12-17 mM for meso-diaminoheptanedioate (recombinant DapF consisting of silent mutation of the first 10 codons of the open reading frame) [Usha 2006]; 0.07 mM for meso-diaminoheptanedioate (mutant C87S, pH 7.5, 30°C) [Usha 2008]; 0.166 mM for meso-diaminoheptanedioate (wild-type, pH 7.5, 30°C) [Usha 2008]; 0.215 mM for meso-diaminoheptanedioate (mutant C226S, pH 7.5, 30°C) [Usha 2008]
kcat in Mycobacterium tuberculosis: 0.001 s-1 for meso-diaminoheptanedioate (mutant C87S, pH 7.5, 30°C) [Usha 2008]; 0.0025 s-1 for meso-diaminoheptanedioate (mutant C226S, pH 7.5, 30°C) [Usha 2008]; 0.1465 s-1 for meso-diaminoheptanedioate (wild-type, pH 7.5, 30°C) [Usha 2008]
Function in Mycobacterium tuberculosis: physiological function (synthesis of L-lysine) [Usha 2009]
Variants in Mycobacterium tuberculosis: a recombinant DapF is generated consisting of silent mutation of the first 10 codons of the open reading frame. single nucleotide substitutions are incorporated without changing product composition in the first 30 nucleotides of the dapF open reading frame,in order to disrupt any secondary structure-promoting sequences present. this significantly increases the yield of the enzyme [Usha 2006]; C226A (complete loss of activity) [Usha 2008]; C226S (severely compromised catalytic efficiency) [Usha 2008]; C87A (complete loss of activity) [Usha 2008]; C87S (severely compromised catalytic efficiency despite decrease in Km value) [Usha 2008]
Molecular weight in Mycobacterium tuberculosis: 30000 Da (molecular weight of recombinant DapF consisting of silent mutation of the first 10 codons, determined by SDS-PAGE) [Usha 2006]
pH optimum in Mycobacterium tuberculosis: 7.5 (maximum activity of recombinant DapF consisting of silent mutation of the first 10 codons of the open reading frame) [Usha 2006]
pH range in Mycobacterium tuberculosis: 6.5-9 (recombinant DapF consisting of silent mutation of the first 10 codons of the open reading frame) [Usha 2006]
Temperature optimum in Mycobacterium tuberculosis: 30 °C (recombinant DapF consisting of silent mutation of the first 10 codons of the open reading frame is almost 50% more active at 30°C than at 25°C) [Usha 2006]
Crystal structure in Mycobacterium tuberculosis: crystal structure of the ligand-free form refines to a resolution of 2.6 A, 2.5 mM dithiothreitol is present in the crystal drop [Usha 2009]
Cloning in Mycobacterium tuberculosis: since previous attempts to express the diaminopimelate epimerase gene dapF of Mycobacterium tuberculosis in Escherichia coli results in undetectable enzyme yields a recombinant DapF protein is expressed in Escherichia coli consisting of silent mutation of the first 10 codons of the open reading frame in an attempt to reduce the formation of secondary structures that occur near the 5' end of the mRNA and inhibit translation. This significantly increases the yield of the enzyme [Usha 2006]; recombinant protein is expressed as His-tegged enzyme in BL21(DE3) Escherichia coli cells [Usha 2009]
Purification in Mycobacterium tuberculosis: protein is applied to a Ni21-primed chelating sepharose column, and DapF-containing eluate, fractions are dialysed and further purified by anion exchange chromatography on a HiTrap Q Sepharose FF column, representing a yield of 1 mg/L culture [Usha 2006]; by using nickel-chelate affinity chromatography [Usha 2009]
Application in Mycobacterium tuberculosis: drug development (the recombinant DapF produced is correctly folded and is a suitable tool for a drug development study) [Usha 2006]
Names used in Mycobacterium tuberculosis: DapF [Usha 2006, Usha 2009]; Diaminopimelic acid epimerase [Usha 2006]; DAP epimerase [Usha 2009]; diaminopimelate epimerase [Usha 2009]; MtDapF [Usha 2009]

Protein in Corynebacterium glutamicum: studied in [Schrumpf 1991]; dapF (Q8NP73) [Sagong 2017]
Reaction and mechanism in Corynebacterium glutamicum: LL-2,6-diaminoheptanedioate = meso-diaminoheptanedioate (molecular mechanism of the enzyme, reversible disulfide bond formation at the active site of CgDapF and disulfide bond-mediated conformational change in CgDapF, domain movement in CgDapF, CgDapF is regulated by redox-switch modulation, via reversible disulfide bond formation, overview) [Sagong 2017]
Natural substrates and products in Corynebacterium glutamicum: LL-2,6-Diaminoheptanedioate -> ? (enzyme active in two of three possible pathways for synthesis of L-Lys, acetyltransferase pathway and succinyltransferase pathway. Not active in D-diaminopimelate dehydrogenase variant) [Schrumpf 1991]; LL-2,6-Diaminoheptanedioate <=> meso-Diaminoheptanedioate [Sagong 2017]
Substrates and products in Corynebacterium glutamicum: LL-2,6-Diaminoheptanedioate -> meso-Diaminoheptanedioate [Schrumpf 1991]
Function in Corynebacterium glutamicum: metabolism (the enzyme is involved in L-lysine biosynthesis, where it converts LL-diaminopimelate (LL-DAP) into DL-DAP. In the succinylase pathway, LL-diaminopimelate is synthesized from THDP by succinylation, transamination, and desuccinylation steps, LL-DAP is converted to DL-DAP by the action of DAP epimerase. In contrast, in the mDAP dehydrogenase pathway, DAP dehydrogenase converts THDP into DL-DAP in one step, DAP decarboxylase subsequently catalyzes the decarboxylation of DL-DAP to form L-lysine) [Sagong 2017]; C83 and C221 are catalytic residues [Sagong 2017]; physiological function (redox-mediated modification of cellular proteins confers a respose to changes in the environmental redox potential. CgDapF is regulated by redox-switch modulation, via reversible disulfide bond formation) [Sagong 2017]
Variants in Corynebacterium glutamicum: C221A (site-directed mutagenesis, nearly inactive mutant) [Sagong 2017]; C83A (site-directed mutagenesis, nearly inactive mutant) [Sagong 2017]; E212A (site-directed mutagenesis, nearly inactive mutant) [Sagong 2017]; N159A (site-directed mutagenesis, nearly inactive mutant) [Sagong 2017]; N15A (site-directed mutagenesis, nearly inactive mutant) [Sagong 2017]; N194A (site-directed mutagenesis, nearly inactive mutant) [Sagong 2017]; N74A (site-directed mutagenesis, nearly inactive mutant) [Sagong 2017]; N85A (site-directed mutagenesis, nearly inactive mutant) [Sagong 2017]; R213A (site-directed mutagenesis, nearly inactive mutant) [Sagong 2017]; T223A (site-directed mutagenesis, nearly inactive mutant) [Sagong 2017]
Subunits in Corynebacterium glutamicum: dimer (CgDapF functions as a dimer and the asymmetric unit contains a CgDapF dimer, the dimerization interface is mainly constituted by the contacts between beta16 from both monomers, and contact between two beta-strands connects the two beta-sheets of the N-terminal domains (NTDs) from both monomers. Contacts between the connecting loops (alpha1-beta3) from both monomers also mediate dimerization of the protein. Each CgDapF monomer consists of two distinct domains: an NTD (Met1-Asp131 and Gly268-Ile277) and a C-terminal domain (CTD, Met132-Thr267). Each domain contains a set of five-stranded and three-stranded antiparallel beta-sheets and two alpha-helices. One alpha-helix of each domain (alpha2 in the NTD and alpha4 in the CTD) is sandwiched between the five-stranded and three-stranded beta-sheets, whereas the other helix lies on the surface of the protein. The NTD and the CTD are structurally homologous to each other, structure comparisons of DAP epimerases, overview) [Sagong 2017]
pH optimum in Corynebacterium glutamicum: 8 (assay at) [Sagong 2017]
Temperature optimum in Corynebacterium glutamicum: 22 °C (assay at room temperature) [Sagong 2017]
Crystal structure in Corynebacterium glutamicum: purified enzyme CgDapF in both oxidized and reduced forms, selenium-substituted crystal, hanging drop vapor diffusion method, mixing of 0.001 ml of 40 mg/ml protein in 40 mM Tris-HCl, pH 8.0, with 0.001 ml of reservoir solution containing 1.6 M ammonium sulfate, and 0.1 M Bis-Tris, pH 5.0, for the oxidized enzyme form and 1.4 M sodium phosphate monobasic/0.9 M potassium phosphate dibasic, 0.1 M CAPS, pH 10.0, 0.2 M lithium sulfate, and 1 mM 1,4-DTT for the reduced enzyme form, the crystals of CgDapF in complex with DL-DAP are crystallized in the condition of 1.3 M sodium citrate, 0.1 M CHES, pH 9.0, and 10 mM DAP isomer, equilibration against 0.5 ml, 20°C, X-ray diffraction structure determination and analysis at 2.0-2.6 A resolution, single-wavelength anomalous dispersion method, molecular replacement [Sagong 2017]
Cloning in Corynebacterium glutamicum: gene dapF, recombinant expression of seleno-methionine substituted wild-type and mutant enzymes in Escherichia coli strain B834(DE3) [Sagong 2017]
Purification in Corynebacterium glutamicum: recombinant seleno-methionine substituted wild-type and mutant enzymes from Escherichia coli strain B834(DE3) [Sagong 2017]
Application in Corynebacterium glutamicum: drug development (DapF is considered as an attractive target for the development of antibacterial drugs) [Sagong 2017]
Names used in Corynebacterium glutamicum: CgDapF [Sagong 2017]; DAP epimerase [Sagong 2017]; DapF [Sagong 2017]

References:
[Adams 1972] Adams, E. Amino acid racemases and epimerases (1972), The Enzymes, 3rd Ed. (Boyer, P. D. , ed. ), 6, 479-507.
[Wiseman 1984] Wiseman, J.S.; Nichols, J.S. Purification and properties of diaminopimelic acid epimerase from Escherichia coli (1984), J. Biol. Chem., 259, 8907-8914.
[Richaud 1987] Richaud, C.; Higgins, W.; Mengin-Lecreulx, D.; Stragier, P. Molecular cloning, characterization, and chromosomal localization of dapF, the Escherichia coli gene for diaminopimelate epimerase (1987), J. Bacteriol., 169, 1454-1459.
[Baumann 1988] Baumann, R.J.; Bohme, E.H.; Wiseman, J.S.; Vaal, M.; Nichols, J.S. Inhibition of Escherichia coli growth and diaminopimelic acid epimerase by 3-chlorodiaminopimelic acid (1988), Antimicrob. Agents Chemother., 32, 1119-1123.
[Lam 1988] Lam, L.K.P.; Arnold, L.D.; Kalantar, T.H.; Kelland, J.G.; Lane-Bell, P.M.; Palcic, M.M.; Pickard, M.A.; Vederas, J.C. Analogs of diaminopimelic acid as inhibitors of meso-diaminopimelate dehydrogenase and LL-diaminopimelate epimerase (1988), J. Biol. Chem., 263, 11814-11819.
[Gerhart 1990] Gerhart, F.; Higgins, W.; Tardif, C.; Ducep, J.B. 2-(4-Amino-4-carboxybutyl)aziridine-2-carboxylic acid. A potent irreversible inhibitor of diaminopimelic acid epimerase. Spontaneous formation from alpha-(halomethyl)diaminopimelic acids (1990), J. Med. Chem., 33, 2157-2162.
[Gelb 1990] Gelb, M.H.; Lin, Y.; Pickard, M.A.; Song, Y.; Vederas, J.C. Synthesis of 3-fluorodiaminopimelic acid isomers as inhibitors of diaminopimelate epimerase: stereocontrolled enzymatic elimination of hydrogen fluoride (1990), J. Am. Chem. Soc., 112, 4932-4942.
[Abbott 1994] Abbott, S.D.; Lane-Bell, P.; Sidhu, K.P.S.; Vederas, J.C. Synthesis and testing of heterocyclic analogues of diaminopimelic acid (DAP) as inhibitors of DAP dehydrogenase and DAP epimerase (1994), J. Am. Chem. Soc., 116, 6513-6520.
[Song 1994] Song, Y.; Niederer, D.; Lane-Bell, P.M.; Lam, L.K.P.; Crawley, S.; Palcic, M.M.; Pickard, M.A.; Pruess, D.L.; Vederas, J.C. Stereospecific synthesis of phosphonate analogues of diaminopimelic acid (DAP), their interaction with DAP enzymes and antibacterial activity of peptide derivatives (1994), J. Org. Chem., 59, 5784-5793.
[Schrumpf 1991] Schrumpf, B.; Schwarzer, A.; Kalinowski, J.; Puhler, A.; Eggeling, L.; Sahm, H. A functionally split pathway for lysine synthesis in Corynebacterium glutamicum (1991), J. Bacteriol., 173, 4510-4516.
[Scapin 1998] Scapin, G.; Blanchard, J.S. Enzymology of bacterial lysine biosynthesis (1998), Adv. Enzymol. Relat. Areas Mol. Biol., 72, 279-324.
[Koo 2000] Koo, C.W.; Sutherland, A.; Vederas, J.C.; Blanchard, J.S. Identification of active site cysteine residues that function as general bases: diaminopimelate epimerase (2000), J. Am. Chem. Soc., 122, 6122-6123.
[Caplan 2000] Caplan, J.F.; Zheng, R.; Blanchard, J.S.; Vederas, J.C. Vinylogous amide analogues of diaminopimelic acid (DAP) as inhibitors of enzymes involved in bacterial lysine biosynthesis (2000), Org. Lett., 2, 3857-3860.
[Lloyd 2004] Lloyd, A.J.; Huyton, T.; Turkenburg, J.; Roper, D.I. Refinement of Haemophilus influenzae diaminopimelic acid epimerase (DapF) at 1.75 A resolution suggests a mechanism for stereocontrol during catalysis (2004), Acta Crystallogr. Sect. D, 60, 397-400.
[Grassick 2004] Grassick, A.; Sulzenbacher, G.; Roig-Zamboni, V.; Campanacci, V.; Cambillau, C.; Bourne, Y. Crystal structure of E. coli YddE protein reveals a striking homology with diaminopimelate epimerase (2004), Proteins, 55, 764-767.
[Pillai 2007] Pillai, B.; Cherney, M.; Diaper, C.M.; Sutherland, A.; Blanchard, J.S.; Vederas, J.C.; James, M.N. Dynamics of catalysis revealed from the crystal structures of mutants of diaminopimelate epimerase (2007), Biochem. Biophys. Res. Commun., 363, 547-553.
[Usha 2006] Usha, V.; Dover, L.G.; Roper, D.L.; Lloyd, A.J.; Besra, G.S. Use of a codon alteration strategy in a novel approach to cloning the Mycobacterium tuberculosis diaminopimelic acid epimerase (2006), FEMS Microbiol. Lett., 262, 39-47.
[Brunetti 2008] Brunetti, L.; Galeazzi, R.; Orena, M.; Bottoni, A. Catalytic mechanism of l,l-diaminopimelic acid with diaminopimelate epimerase by molecular docking simulations (2008), J. Mol. Graph. Model., 26, 1082-1090.
[Pillai 2006] Pillai, B.; Cherney, M.M.; Diaper, C.M.; Sutherland, A.; Blanchard, J.S.; Vederas, J.C.; James, M.N. Structural insights into stereochemical inversion by diaminopimelate epimerase: an antibacterial drug target (2006), Proc. Natl. Acad. Sci. USA, 103, 8668-8673.
[Usha 2008] Usha, V.; Dover, L.G.; Roper, D.L.; Besra, G.S. Characterization of Mycobacterium tuberculosis diaminopimelic acid epimerase: paired cysteine residues are crucial for racemization (2008), FEMS Microbiol. Lett., 280, 57-63.
[Usha 2009] Usha, V.; Dover, L.G.; Roper, D.I.; Fuetterer, K.; Besra, G.S. Structure of the diaminopimelate epimerase DapF from Mycobacterium tuberculosis (2009), Acta Crystallogr. Sect. D, 65, 383-387.
[Hor 2009] Hor, L.; Dobson, R.; Dogovski, C.; Hutton, C.; Perugini, M. Crystallization and preliminary X-ray diffraction analysis of diaminopimelate epimerase from Escherichia coli (2009), Acta Crystallogr. Sect. F, 66, 37-40.
[Stenta 2009] Stenta, M.; Calvaresi, M.; Altoè, P.; Spinelli, D.; Garavelli, M.; Galeazzi, R.; Bottoni, A. Catalytic mechanism of diaminopimelate epimerase: A QM/MM investigation (2009), J. Chem. Theory Comput., 5, 1915-1930.
[Hor 2013] Hor, L.; Dobson, R.; Downton, M.; Wagner, J.; Hutton, C.; Perugini, M. Dimerization of bacterial diaminopimelate epimerase is essential for catalysis (2013), J. Biol. Chem., 288, 9238-9248.
[Sagong 2017] Sagong, H.Y.; Kim, K.J. Structural basis for redox sensitivity in Corynebacterium glutamicum diaminopimelate epimerase an enzyme involved in L-lysine biosynthesis (2017), Sci. Rep., 7, 42318 .